Research progress on the interaction mechanisms of tau protein, amyloid protein, neuroinflammation, and lactylation
Glucose Metabolism, Lactate, Lactylation and Alzheimer’s Disease. Shuangshuang Hai, et al. Aging Dis. 2026 Jun 9;17(4). PMC13256522, F2

Research progress on the interaction mechanisms of tau protein, amyloid protein, neuroinflammation, and lactylation. Glucose is converted into lactic acid through the glycolytic pathway, and lactic acid is transformed into lactoyl-CoA, leading to lactylation of proteins via enzymatic or non-enzymatic pathways, which in turn affect their functions. Generated using Biorender. AD, Alzheimer's disease; CHIP, HSP70-interacting protein; IDH3β, isocitrate dehydrogenase 3β; PTMs, post-translation modifications; PAX6, paired box gene 6; APP, amyloid precursor protein; Aβ, amyloid-beta; BACE1, β-secretase; ROS, reactive oxygen species; OXPHOS, oxidative phosphorylation; TLRs, Toll-like receptors; PKM2, pyruvate kinase M2; YY1, Yin Yang-1; FGF2, fibroblast growth factor 2; DAM, disease-associated microglia; HK2, hexokinase 2; HDAC7, histone deacetylase 7; IFITM3, interferon-induced transmembrane protein 3; ANLS, astrocyte-neuron lactate shuttle

Text mining of the figure suggests these Homo sapiens genes: PAX6, IDH3B, PTMS, NLRP3, BACE1, PINK1, APP, HK2, IFITM3, YY1, HDAC7, FGF2, LDHA
